Regulator: MAPK8 (mitogen-activated protein kinase 8)
Organism: Homo sapiens
Source: CollecTRI2 (part 3 of 4)
Regulator class: candidate transcription cofactor
Content: signed links from curated resources and from text mining of abstracts (ExTRI2); counts in brackets are statements of an increase or a decrease

Activated targets, continued:
- TRIB3: ExTRI2 (5 up, 0 down); PMID 25898323, 27645622, 9218464
- CD68: ExTRI2; PMID 25494542
- RETN (resistin): ExTRI2 (3 up, 2 down); PMID 19473519, 23969982, 17890220, 26858108
- GATA2: ExTRI2; PMID 27926494
- ASAH1: ExTRI2 (2 up, 0 down); PMID 25839235
- SCGB2A2: ExTRI2; PMID 26207726
- CHEK2: ExTRI2; PMID 24706497
- LOX: ExTRI2 (6 up, 0 down); PMID 30272163, 29472856, 21498085, 26646068, 23748100, 21546528
- AQP1: ExTRI2 (6 up, 2 down); PMID 12600999, 21647617, 24364558, 17410600
- PER1: ExTRI2 (3 up, 1 down); PMID 16024134, 17020748, 17270352
- BMF: ExTRI2; PMID 19267218, 12591950
- CCL7: ExTRI2 (6 up, 0 down); PMID 35715847, 18835938, 19577550, 18603409
- S100B: ExTRI2; PMID 29694508
- NOX4: ExTRI2 (6 up, 1 down); PMID 29486473, 15572675, 18182393, 35940125, 31065679, 36988283, 32893325
- ELAVL1: ExTRI2; PMID 18769129
- FTMT: ExTRI2; PMID 32810738
- CFB: ExTRI2 (3 up, 0 down); PMID 20413727, 33034385, 26889043
- CCN2: ExTRI2 (83 up, 4 down); PMID 22363806, 24486572, 22212430, 19494316, 29499695, 31451010, 23609161, 19763793 and 37 more
- DEFB4A (defensin beta 4A): ExTRI2 (28 up, 0 down); PMID 22450687, 18603327, 31681252, 27446815, 14688115, 17545490, 11751976, 20003937 and 11 more
- CDKN2A: ExTRI2 (3 up, 2 down); PMID 21187925, 32418287, 22355787, 26472167, 24213573, 18316603
- DSPP: ExTRI2 (5 up, 0 down); PMID 35733699, 24409810, 24635197, 37774945, 20929719
- TNC: ExTRI2 (3 up, 0 down); PMID 9749946, 23454256, 30190333
- EREG (epiregulin): ExTRI2 (2 up, 0 down); PMID 24330607, 29091309
- TAGLN: ExTRI2 (3 up, 0 down); PMID 12829429, 26694173
- NLRP3: ExTRI2 (12 up, 1 down); PMID 30158835, 30942391, 27788256, 31383789, 31836541, 29854843, 33251225, 34298396
- CCNT1: ExTRI2; PMID 16272292
- TGFB1: ExTRI2 (47 up, 7 down); PMID 29637003, 15260968, 29859189, 33654222, 22442213, 26136938, 20490773, 30687089 and 38 more
- CCL4: ExTRI2 (7 up, 0 down); PMID 18789903, 30964608, 20952681, 31546972, 20637487
- CCN4 (cellular communication network factor 4): ExTRI2; PMID 30664165
- HAVCR2: ExTRI2 (4 up, 0 down); PMID 27809352, 21621846, 34926662
- SATB1: ExTRI2; PMID 27883059
- CLEC7A: ExTRI2; PMID 30172652
- ANXA2: ExTRI2; PMID 28487977, 20847146, 25244316
- CEBPB: ExTRI2 (7 up, 0 down); PMID 21112343, 15680548, 20200402, 16046262, 17078024, 28887384, 19339050, 37985440 and 1 more
- METTL3: ExTRI2 (2 up, 0 down); PMID 35502544
- RPSA: ExTRI2; PMID 20491781
- NPPB: ExTRI2 (6 up, 1 down); PMID 32324169, 21900689, 9346958, 21812548, 9931118, 24984876
- SLC9A1: ExTRI2; PMID 17308111, 9776729
- ID1: ExTRI2 (2 up, 0 down); PMID 20434519, 30563891, 23701823
- IL25: ExTRI2 (2 up, 0 down); PMID 28481957, 25903653
- TLR1: ExTRI2; PMID 17664270
- SLC23A2: ExTRI2; PMID 27085842
- CD9: ExTRI2; PMID 32350244
- LPL: ExTRI2; PMID 17084711
- SLC2A1: ExTRI2 (4 up, 0 down); PMID 34725462, 15649634, 31294467, 16123445
- RB1: ExTRI2; PMID 21726611
- PANX1: ExTRI2 (2 up, 0 down); PMID 26054298
- TRAF2: ExTRI2; PMID 26599511
- IL23A: ExTRI2 (13 up, 9 down); PMID 27939990, 32086386, 16982892, 26528819, 33105944, 21310228, 19554267, 33724710 and 13 more
- FAM3B: ExTRI2 (3 up, 0 down); PMID 22542939, 21664946
- CLDN8: ExTRI2; PMID 19605737
- MMP15 (matrix metallopeptidase 15): ExTRI2 (2 up, 0 down); PMID 38123014
- CTSV: ExTRI2; PMID 22562303
- TRIM59: ExTRI2; PMID 31883458
- IL18: ExTRI2 (9 up, 2 down); PMID 20381601, 12176045, 31456826, 20538003, 25955000, 25763131, 22575763
- DCN: ExTRI2; PMID 22414830
- HSPA12B: ExTRI2; PMID 20488464
- PRICKLE3: ExTRI2; PMID 33770099
- NEDD9: ExTRI2; PMID 10866674
- CD274: ExTRI2 (24 up, 1 down); PMID 36357569, 34045311, 32024543, 36238642, 35101946, 35902729, 27624143, 35502544 and 11 more
- MMP3: ExTRI2 (40 up, 5 down); PMID 16565381, 15102798, 19714632, 21935932, 37169474, 18923335, 15610507, 27585710 and 24 more
- DIABLO (diablo IAP-binding mitochondrial protein): ExTRI2 (2 up, 0 down); PMID 25310587, 15689551
- SOD2: ExTRI2 (11 up, 2 down); PMID 32658869, 31751919, 33558048, 15118344, 22261313, 20139358, 29864914, 21421045 and 4 more
- CYBA: ExTRI2; PMID 22245600
- ALOX5: ExTRI2 (5 up, 0 down); PMID 23539630, 22953970, 25954132, 20153347
- GZMB: ExTRI2 (2 up, 1 down); PMID 37147528, 37584500, 36848930
- ZKSCAN3: ExTRI2 (2 up, 0 down); PMID 30755581
- HRC: ExTRI2; PMID 25762622
- COL6A3: ExTRI2; PMID 32707422
- CXCL12: ExTRI2 (9 up, 0 down); PMID 19745163, 21465475, 27650061, 34516755, 17530707, 24735601
- PIK3C3: ExTRI2; PMID 26595272
- DACT1: ExTRI2; PMID 30684546
- HSP90AB1: ExTRI2; PMID 12905631
- PTGER2: ExTRI2; PMID 18597804
- CHRNE: ExTRI2; PMID 10493750
- IBSP: ExTRI2 (2 up, 0 down); PMID 38110177, 24935539
- BAG3: ExTRI2 (10 up, 0 down); PMID 26885277, 22020323, 19681889, 25212465, 29955247
- PSIP1: ExTRI2 (2 up, 0 down); PMID 17651887
- FOXN1: ExTRI2; PMID 28740671
- TIMP1: ExTRI2 (7 up, 1 down); PMID 18029162, 25861124, 15252145, 32703964, 18824345, 17133482, 16552807, 31319358
- MIR134: ExTRI2; PMID 27685628
- DEFB103B: ExTRI2 (9 up, 0 down); PMID 20008534, 20970965, 32855668, 26417692, 20615218
- IGF1 (insulin like growth factor 1): ExTRI2; PMID 31776360
- SOX2: ExTRI2 (2 up, 0 down); PMID 28981109, 26235742
- ITGA3: ExTRI2; PMID 31711924
- FN1: ExTRI2 (24 up, 0 down); PMID 10064600, 26889254, 20112290, 19821053, 22363806, 15894542, 30804350, 36578010 and 14 more
- MYH7: ExTRI2; PMID 14512277
- TRIM22: ExTRI2; PMID 23659673
- ANGPTL2: ExTRI2; PMID 35768842
- PRKDC: ExTRI2; PMID 24136149
- ERRFI1: ExTRI2; PMID 11429782
- CASP14: ExTRI2 (4 up, 0 down); PMID 27096061, 29709911, 17620095
- BANCR: ExTRI2; PMID 29383102
- IL13RA2: ExTRI2 (2 up, 0 down); PMID 17287216
- IRS2: ExTRI2 (4 up, 0 down); PMID 33570213, 16707456, 36224313
- SOCS5 (suppressor of cytokine signaling 5): ExTRI2; PMID 37646261
- WT1: ExTRI2; PMID 30395942
- SOCS1: ExTRI2 (2 up, 0 down); PMID 31826939, 32684836, 37190036, 22634176
- GRIN2B: ExTRI2; PMID 31904546
- LDLR: ExTRI2 (7 up, 0 down); PMID 17767919, 18936517, 27211318
- RHOJ: ExTRI2; PMID 35173528
- CD86: ExTRI2 (13 up, 0 down); PMID 19164127, 21911468, 28235615, 15477228, 21839715, 11823508, 30174523, 24157331 and 2 more
- LAMB3: ExTRI2; PMID 36612197
- AGTRAP: ExTRI2; PMID 23603059
- SPHK2: ExTRI2; PMID 25808826
- MMP2: ExTRI2 (99 up, 16 down); PMID 25316568, 20353474, 16672691, 32537806, 19036858, 31479773, 18385538, 20353950 and 84 more
- TNFRSF12A: ExTRI2 (2 up, 0 down); PMID 24446436
- FAF1: ExTRI2; PMID 30200976
- AREG: ExTRI2 (2 up, 0 down); PMID 26365345, 24196392
- DUSP8: ExTRI2 (2 up, 1 down); PMID 25418215, 33899158, 23032483
- NR4A1: ExTRI2 (8 up, 2 down); PMID 35370650, 23584473, 21246566, 20809206, 26505879, 24928238, 17023523, 19751824 and 3 more
- TNNT2: ExTRI2; PMID 25108436
- NR0B1: ExTRI2 (2 up, 0 down); PMID 26047595
- RXFP2: ExTRI2; PMID 15956720
- TSLP: ExTRI2 (12 up, 0 down); PMID 23639975, 26474944, 26120956, 17959543, 27884591, 22888172, 22154513
- IL37: ExTRI2 (2 up, 0 down); PMID 22387269
- AXL (AXL receptor tyrosine kinase): ExTRI2 (2 up, 0 down); PMID 30860495
- MAP1LC3A: ExTRI2 (7 up, 1 down); PMID 21943220, 33463478, 24735948, 30713663, 34997949, 24053190, 24024137, 28235485
- RAB5A: ExTRI2; PMID 25179218
- REN: ExTRI2 (3 up, 0 down); PMID 15238629
- CYP4F11: ExTRI2 (3 up, 0 down); PMID 22011441, 19812349
- NR4A2 (nuclear receptor subfamily 4 group A member 2): ExTRI2 (3 up, 0 down); PMID 19246938, 31755334
- FOSL2: ExTRI2 (2 up, 0 down); PMID 12665585, 32464317
- PRNP (prion protein (Kanno blood group)): ExTRI2 (6 up, 0 down); PMID 15884019, 15176439, 32683652, 33767435, 19597535
- AIMP1: ExTRI2; PMID 20510162
- PRDX1: ExTRI2; PMID 19941984
- VCAM1: ExTRI2 (64 up, 14 down); PMID 22182512, 18032781, 12587980, 24045414, 21629969, 25381636, 15696199, 16288471 and 44 more
- CSF2: ExTRI2 (9 up, 0 down); PMID 32048500, 34699634, 32627119, 33066575, 12871843, 10718847, 10874134
- KRT19: ExTRI2 (2 up, 0 down); PMID 32742454, 20856226
- SREBF2: ExTRI2 (4 up, 0 down); PMID 27211318, 33677747
- ISL1: ExTRI2 (2 up, 0 down); PMID 25070240
- TEK: ExTRI2 (2 up, 0 down); PMID 21550286
- DSG3: ExTRI2; PMID 24714933
- MAPKAP1: ExTRI2 (5 up, 1 down); PMID 30217824, 24009857
- CYP24A1: ExTRI2; PMID 15836435
- CARD9: ExTRI2; PMID 19076343
- THBS4: ExTRI2; PMID 35768842
- BACE1: ExTRI2 (14 up, 0 down); PMID 18255190, 26558630, 21897006, 22306812, 22726800, 22631614, 31422108, 18005001 and 2 more
- CRIP2: ExTRI2; PMID 24674138
- PTGDR2: ExTRI2; PMID 18597804
- YAP1: ExTRI2 (6 up, 3 down); PMID 25127217, 36215479, 33610907, 27498861, 37293171, 32093118, 31958483, 37509472 and 2 more
- SELP: ExTRI2 (3 up, 0 down); PMID 23911608, 26814129, 26345207
- RUNX2: ExTRI2 (20 up, 1 down); PMID 32198086, 31512358, 34476441, 26136938, 20638987, 29498687, 25966835, 17397798 and 13 more
- HDAC1: ExTRI2 (2 up, 0 down); PMID 29477655
- SERPINA1: ExTRI2; PMID 28073160
- BCL6: ExTRI2; PMID 23049957, 20348231
- CDKN3: ExTRI2; PMID 20205250
- BCAP31: ExTRI2 (3 up, 0 down); PMID 17675254
- RELB: ExTRI2 (2 up, 0 down); PMID 15596805
- BRMS1L: ExTRI2; PMID 23211523
- ABRA (actin binding Rho activating protein): ExTRI2 (2 up, 0 down); PMID 30210579
- SAR1A: ExTRI2 (2 up, 0 down); PMID 24914133
- CCL3: ExTRI2 (10 up, 0 down); PMID 16969057, 26003840, 26545879, 15860795, 21298000, 26782821, 18292514, 37392994 and 1 more
- CCR7: ExTRI2 (4 up, 0 down); PMID 19164127, 15304089, 35280672, 27009073
- EWSR1: ExTRI2; PMID 19076070
- GCLC: ExTRI2 (8 up, 3 down); PMID 12361807, 30263273, 22246135, 18276794, 29022012, 19651797, 10924859, 15683710
- IL10: ExTRI2 (31 up, 6 down); PMID 19235539, 34924112, 28533328, 18625702, 16413748, 23612802, 29997311, 18600064 and 22 more
- TACR1: ExTRI2 (2 up, 0 down); PMID 20007404
- SRF: ExTRI2; PMID 9491889
- ERO1A (endoplasmic reticulum oxidoreductase 1 alpha): ExTRI2; PMID 26987398
- PON1: ExTRI2; PMID 21044622
- PRAP1: ExTRI2 (2 up, 0 down); PMID 25245054
- TIMP2: ExTRI2; PMID 19887895, 19788921, 20353474
- RXFP1: ExTRI2; PMID 15956720
- IHH: ExTRI2 (2 up, 0 down); PMID 29709677
- P2RY12: ExTRI2; PMID 28753204
- DKK1: ExTRI2 (4 up, 1 down); PMID 17255354, 23178162, 18716201, 27247127, 27648363, 36094276
- MTHFR: ExTRI2; PMID 18065414
- BMP4: ExTRI2 (3 up, 0 down); PMID 21411747, 25323043, 12756228, 21898398, 37614213
- ITGAX: ExTRI2; PMID 37520709
- SPAG9 (sperm associated antigen 9): ExTRI2; PMID 26790956, 19211056, 32776977, 16619266
- FSHB: ExTRI2 (2 up, 0 down); PMID 17932215, 14736735, 23178797
- EIF2AK2: ExTRI2 (3 up, 0 down); PMID 18535619, 32574669
- IL7R: ExTRI2; PMID 27821177
- IL6: ExTRI2 (219 up, 17 down); PMID 30311946, 29486473, 9726973, 35111744, 12842862, 20945380, 30090014, 31456826 and 189 more
- IFNA4: ExTRI2 (2 up, 0 down); PMID 36638664
- ACTA2: ExTRI2 (5 up, 0 down); PMID 29705706, 33019495, 22461429, 30082522, 24610935
- PRP4K: ExTRI2; PMID 32158615
- SYN2: ExTRI2; PMID 15389548
- VDR: ExTRI2 (7 up, 0 down); PMID 27174721, 11983707, 29423673
- ANGPTL4: ExTRI2 (5 up, 0 down); PMID 26069075, 20025870
- FABP4: ExTRI2 (10 up, 0 down); PMID 27322603, 20145251, 31623495, 33815359, 28887384, 29850615, 27729474
- KLF5: ExTRI2; PMID 36142408
- SLC39A8 (solute carrier family 39 member 8): ExTRI2 (2 up, 0 down); PMID 34822840
- SLC2A3: ExTRI2 (2 up, 0 down); PMID 36009381
- DUSP16: ExTRI2 (2 up, 0 down); PMID 21199832, 20377744, 27771463
- C1QA: ExTRI2; PMID 19783052
- BECN1: ExTRI2 (37 up, 3 down); PMID 24438216, 32362899, 19060920, 22001349, 35603649, 31931206, 30266318, 23836405 and 23 more
- HSPB1: ExTRI2 (18 up, 1 down); PMID 15062846, 12832543, 12943527, 22993579, 27473988, 29658585, 30946899, 21457723 and 2 more
- DNMT1: ExTRI2 (7 up, 1 down); PMID 26362062, 28094306, 29908298, 33447242, 27421653, 20875141, 33316384, 31819506 and 3 more
- IGHE: ExTRI2; PMID 19380774
- ATG3: ExTRI2; PMID 33013353
- UFM1: ExTRI2; PMID 31829413
- VHL: ExTRI2; PMID 14583436
- TNFRSF9: ExTRI2; PMID 12706838
- RAC1: ExTRI2 (5 up, 0 down); PMID 17156131, 34782370, 16455978, 24742962, 36054930, 18187455
- MFF: ExTRI2; PMID 32167139
- NOX1: ExTRI2 (4 up, 0 down); PMID 16213474, 24727493, 29957360, 19508391
- BIRC3 (baculoviral IAP repeat containing 3): ExTRI2 (3 up, 0 down); PMID 22068233, 23597429, 27122189
- BDNF: ExTRI2 (4 up, 0 down); PMID 33745117, 29729989, 29661830, 34054433, 27275520, 16337876
- DLL4: ExTRI2; PMID 30653356
- GREM2: ExTRI2; PMID 31345097
- SREBF1: ExTRI2 (6 up, 0 down); PMID 22305016, 23515281, 16162944, 30248539, 22384276, 20840863, 24784707
- CCL11: ExTRI2 (3 up, 1 down); PMID 16951370, 23839108, 34659502
- BGN: ExTRI2; PMID 20213272
- CXCL10: ExTRI2 (29 up, 3 down); PMID 34572567, 31759853, 19479051, 23964117, 21849907, 24696007, 28756371, 35260712 and 19 more
- FASLG (Fas ligand): ExTRI2 (60 up, 0 down); PMID 25594018, 23662689, 15772124, 11567045, 11106658, 10727463, 12941605, 23030068 and 36 more
- HNRNPD (heterogeneous nuclear ribonucleoprotein D): ExTRI2 (2 up, 0 down); PMID 16603688
- ABCG2: ExTRI2 (7 up, 2 down); PMID 24324065, 18588889, 30274780, 33569416, 22870247, 26494468, 16415123
- ZFP36: ExTRI2 (5 up, 2 down); PMID 17322004, 34985993, 19106809, 18047469, 22964005, 12646273, 25452305, 17606294
- HULC: ExTRI2; PMID 30176223
- ACOD1: ExTRI2; PMID 36001682
- NTRK2 (neurotrophic receptor tyrosine kinase 2): ExTRI2; PMID 29729989
- FIS1: ExTRI2; PMID 30656603, 34710487
- MYH6: ExTRI2; PMID 30095216
- AXIN2: ExTRI2 (2 up, 0 down); PMID 19521338, 30442712
- CLDN7: ExTRI2; PMID 30284609
- BPIFA1 (BPI fold containing family A member 1): ExTRI2 (2 up, 0 down); PMID 26646664
- AQP3: ExTRI2 (10 up, 4 down); PMID 29116096, 34632396, 25223175, 22535323, 27814615, 25914463, 30820155, 27763558 and 2 more
- CDK6: ExTRI2; PMID 29023945
- TXNRD1: ExTRI2; PMID 25683399
- TNN: ExTRI2; PMID 15592496
- IPO8: ExTRI2; PMID 29552126
- AGER: ExTRI2 (8 up, 0 down); PMID 33075463, 21807062, 16100036, 30452882, 23712703, 36039739
- CYP11A1: ExTRI2 (6 up, 0 down); PMID 26209791, 37393747, 17210646, 22199361
- GNRHR: ExTRI2; PMID 12586760, 19787048
- KIF5B: ExTRI2; PMID 23897889
- SLC38A2: ExTRI2; PMID 17488712
- PNN: ExTRI2; PMID 33067994
- RET: ExTRI2; PMID 15705594
- TP73: ExTRI2 (3 up, 0 down); PMID 18058804, 17521288
- BRAF: ExTRI2; PMID 35173528
- SARM1: ExTRI2 (3 up, 0 down); PMID 37725528, 30333228, 29669278
- PTK2: ExTRI2 (2 up, 1 down); PMID 24260201, 29504176, 27176481
- TLR4: ExTRI2 (12 up, 0 down); PMID 24669857, 23333289, 26589455, 29850615, 23447644, 26608531, 31845052, 28369600 and 6 more
- TNFRSF17: ExTRI2; PMID 26914861
- CTH: ExTRI2 (5 up, 1 down); PMID 20060865, 23872072, 26631093, 23877364
- ASGR1 (asialoglycoprotein receptor 1): ExTRI2; PMID 19228282
- CLDN3: ExTRI2 (3 up, 0 down); PMID 28383479
- TNFRSF1A: ExTRI2 (5 up, 0 down); PMID 29959727, 25540015, 31680958, 15542843
- CDH2 (cadherin 2): ExTRI2 (10 up, 3 down); PMID 15331629, 16624865, 28978088, 17178870, 23290789, 29766185, 34294368, 23271561 and 3 more
- HIPK3: ExTRI2; PMID 14766760
- NFAT5: ExTRI2 (3 up, 0 down); PMID 34537377, 25152734, 28356704
- BIRC5: ExTRI2 (2 up, 0 down); PMID 12083761, 22174091, 27450452
- PTGES: ExTRI2 (9 up, 2 down); PMID 28983247, 29226622, 20398340, 16627484, 16081677, 18597804
- IGF2: ExTRI2 (2 up, 0 down); PMID 28561373, 16825605
- SPI1: ExTRI2; PMID 29609096
- MITF: ExTRI2 (5 up, 4 down); PMID 32226536, 27356239, 33545118, 28590410, 36080217, 37299026, 29735364, 37373110 and 1 more
- SNAI1: ExTRI2 (6 up, 2 down); PMID 17295233, 22028950, 20851575, 33510281, 34826187, 23557251, 26234766, 32064783
- MSLN: ExTRI2; PMID 29032774
- GCLM: ExTRI2 (2 up, 0 down); PMID 19651797, 35367340
- SERPINE1: ExTRI2 (47 up, 7 down); PMID 15149338, 15808835, 18445604, 17379280, 32199904, 33673196, 17545585, 17264880 and 36 more
- EGFR: ExTRI2 (7 up, 4 down); PMID 19671676, 29794138, 25121353, 33303976, 29953416, 15375216, 19261001, 11278982 and 1 more
- SOST: ExTRI2 (4 up, 0 down); PMID 30735798, 28000869
- BMP2 (bone morphogenetic protein 2): ExTRI2 (7 up, 1 down); PMID 22504529, 26136938, 29913119, 26869456, 29498687, 26455827
- NEK7: ExTRI2; PMID 37001294
- NOS3: ExTRI2 (9 up, 3 down); PMID 18624763, 26786718, 22219320, 23343509, 20435848, 26800561, 20089932, 17242212 and 2 more
- CEBPA (CCAAT enhancer binding protein alpha): ExTRI2 (3 up, 1 down); PMID 16983342, 28887384, 26085110, 26117038, 29128906
- NKX2-5: ExTRI2 (2 up, 0 down); PMID 30095216, 21053276
- ATG5: ExTRI2 (7 up, 0 down); PMID 19783847, 21300795, 29076434
- ISYNA1: ExTRI2 (7 up, 0 down); PMID 23981673, 22252531, 20405237, 18420486, 18463114, 36613700
- BDKRB1: ExTRI2 (3 up, 0 down); PMID 31309451, 15087417
- MIR31: ExTRI2; PMID 27926494, 34311140
- ANG: ExTRI2; PMID 35955934
- MPRIP: ExTRI2; PMID 18636174
- COLQ: ExTRI2; PMID 24062531
- HPGD: ExTRI2; PMID 32735936
- CDK4: ExTRI2 (5 up, 3 down); PMID 15699216, 22214150, 18703151, 31303644, 16125882, 29791873, 19080374
- PTGER1: ExTRI2; PMID 19277991
- CSNK1A1: ExTRI2 (2 up, 0 down); PMID 33827100
- JKAMP (JNK1/MAPK8 associated membrane protein): ExTRI2; PMID 16166642
- IL31: ExTRI2 (3 up, 0 down); PMID 30423602, 32462548, 20190140
- HSPA4: ExTRI2 (10 up, 2 down); PMID 15978632, 23554085, 11527157, 30600344, 21429295, 19246153, 19817660, 19069644 and 6 more
- HAND2: ExTRI2; PMID 30095216
- CYBB: ExTRI2 (5 up, 1 down); PMID 37277492, 33187846, 18182393, 21615929, 35869262, 28129433
- FOXA2: ExTRI2; PMID 29200841
- TH: ExTRI2 (9 up, 1 down); PMID 19190257, 21504781, 28887039, 28442947, 31043679, 18950629, 30824540, 17715026 and 1 more
- CASK: ExTRI2 (4 up, 0 down); PMID 18019060
- HDC: ExTRI2 (2 up, 0 down); PMID 16978663

Repressed targets (324):
- PXDN: ExTRI2 (2 up, 1 down); PMID 24556843
- SFN: ExTRI2; PMID 30478982
- GJA3: ExTRI2; PMID 29146153
- FBN1: ExTRI2; PMID 24661418
- GLI2: ExTRI2 (0 up, 2 down); PMID 36581088
- VEGFD (vascular endothelial growth factor D): ExTRI2 (0 up, 3 down); PMID 24515257, 25596551
- FMO3: ExTRI2; PMID 29851956
- TGM2: ExTRI2 (1 up, 1 down); PMID 21525012, 36625590
- MAP2K1: ExTRI2; PMID 19135136
- TJP1 (tight junction protein 1): ExTRI2 (5 up, 9 down); PMID 25838979, 30719147, 22661329, 19264897, 30229380, 16904976, 33749115, 29200841 and 9 more
- STMN2: ExTRI2 (0 up, 3 down); PMID 23188802, 24589734, 16618812, 25869138
- SLC18A2: ExTRI2; PMID 25496994
- SOD1: ExTRI2 (1 up, 4 down); PMID 16895791, 25996379
- MCL1: ExTRI2 (5 up, 18 down); PMID 29864454, 24413150, 27336608, 19942932, 22472731, 15782127, 14645003, 19249395 and 14 more
- MGAT3: ExTRI2; PMID 32719549
- MIR130A: ExTRI2; PMID 25999017
- GPX3: ExTRI2; PMID 31352088, 21995449
- AGPS: ExTRI2; PMID 30496826
- AQP11: ExTRI2; PMID 27763558
- JAM2: ExTRI2; PMID 25817991
- IL12A (interleukin 12A): ExTRI2 (1 up, 1 down); PMID 23053983, 36916737
- MAPK3: ExTRI2; PMID 20121928
- CEACAM1: ExTRI2; PMID 34846700
- VCL: ExTRI2; PMID 22313544
- XIAP: ExTRI2 (4 up, 8 down); PMID 33631302, 14645003, 15782127, 17934787, 31248045, 27122189, 23423712, 24802394 and 6 more
- SERPINA4: ExTRI2 (0 up, 3 down); PMID 20081110, 29387292
- SLC8A1: ExTRI2 (2 up, 1 down); PMID 12502566, 22708976
- SLC10A1: ExTRI2 (1 up, 1 down); PMID 12105223
- SLC8A3: ExTRI2; PMID 22708976
- MAPK8IP1: ExTRI2 (4 up, 4 down); PMID 16794604, 27466283, 11790792, 11107164, 14514632, 15836924, 12064607, 23897889 and 2 more
- MCM2: ExTRI2 (0 up, 2 down); PMID 23770000, 25738322
- APOA1 (apolipoprotein A1): ExTRI2 (1 up, 10 down); PMID 24038215, 16475830, 34903152, 29442267, 27896567
- INS (insulin): ExTRI2 (4 up, 8 down); PMID 22242153, 28585197, 25496032, 37822496, 30215691, 18948074, 24726898, 10700186 and 2 more
- TREM2: ExTRI2; PMID 28680398
- APLP1: ExTRI2; PMID 21626267
- SCNN1B: ExTRI2 (0 up, 2 down); PMID 32167780, 32331392
- SIRT1 (sirtuin 1): ExTRI2 (10 up, 13 down); PMID 27117143, 22051242, 36779914, 28356158, 25311745, 26363315, 34555423, 18681908 and 13 more
- MTURN: ExTRI2; PMID 31957809
- KHDRBS1: ExTRI2 (1 up, 1 down); PMID 35603649, 29113791
- APOM: ExTRI2 (0 up, 3 down); PMID 28039587
- WNT4: ExTRI2 (1 up, 1 down); PMID 16314504, 29387212, 33804101, 35673578
- MAPK10: ExTRI2 (1 up, 1 down); PMID 24132550, 10523642, 22206897, 37372630
- CLDN5: ExTRI2 (1 up, 2 down); PMID 31632528, 29128906, 34038728, 30229380
- TGFBR3: ExTRI2; PMID 30365043
- ACP5: ExTRI2; PMID 20346376
- TERC: ExTRI2 (0 up, 3 down); PMID 16452190
- DUSP10: ExTRI2 (1 up, 2 down); PMID 17681939, 32014456, 28679626, 37781816
- DNMT3B (DNA methyltransferase 3 beta): ExTRI2 (0 up, 2 down); PMID 23397112
- FBLN5: ExTRI2; PMID 24661418
- ZHX2: ExTRI2 (1 up, 1 down); PMID 27912095, 16086581
- TNNI3: ExTRI2; PMID 35278832
- GPHA2: ExTRI2; PMID 31550547
- PDK4 (pyruvate dehydrogenase kinase 4): ExTRI2 (3 up, 1 down); PMID 26740179, 20094041
- MSH2: ExTRI2 (1 up, 1 down); PMID 33414469, 22493490
- CHRNA7: ExTRI2 (2 up, 4 down); PMID 33447242, 31904546, 30217465
- ZEB1: ExTRI2 (1 up, 1 down); PMID 31966495, 35271947
- SEMA3D: ExTRI2 (1 up, 1 down); PMID 28059444
- PGR: ExTRI2; PMID 20026682
- JDP2 (Jun dimerization protein 2): ExTRI2 (1 up, 1 down); PMID 12225289, 21463260, 20548777
- EIF4EBP1 (eukaryotic translation initiation factor 4E binding protein 1): ExTRI2 (1 up, 1 down); PMID 20589738, 23734772
- GJA1: ExTRI2 (23 up, 28 down); PMID 17367753, 29146153, 15194466, 18297686, 12364393, 24733844, 18650245, 30171832 and 29 more
- MIR381: ExTRI2; PMID 32492888
- DLG4: ExTRI2 (1 up, 2 down); PMID 31904546, 34759285, 36650421, 19332546
- ITPR3: ExTRI2; PMID 33214166
- EIF4E: ExTRI2 (1 up, 1 down); PMID 24413150, 20359850
- MAOB: ExTRI2 (1 up, 1 down); PMID 37225849, 11956220
- ABCB1: ExTRI2 (23 up, 30 down); PMID 15604272, 16984740, 29779087, 29928376, 17452336, 22665039, 23983799, 18213731 and 30 more
- ABCG1: ExTRI2 (0 up, 4 down); PMID 29678642, 19713213, 34445501
- AQP5: ExTRI2 (1 up, 5 down); PMID 22809117, 20362698, 20522648
- CD74: ExTRI2; PMID 26694167
- MIR127: ExTRI2; PMID 23762330
- ATP2A2: ExTRI2; PMID 16735677
- TFAP2A: ExTRI2 (0 up, 3 down); PMID 28052251, 17556364, 26272544
- FBXW7: ExTRI2; PMID 14739463
- SCARB1: ExTRI2; PMID 25064633
- HNF4A: ExTRI2 (2 up, 4 down); PMID 33996803, 15550563, 16729332, 20348951, 25120278, 23967086, 22902540
- CLDN9: ExTRI2; PMID 19605737, 37719361
- SLU7: ExTRI2; PMID 19664633
- STAT6 (signal transducer and activator of transcription 6): ExTRI2; PMID 21123173
- CIITA: ExTRI2 (3 up, 2 down); PMID 34303919, 17304627, 18349319, 18354174, 16785500
- OPRM1: ExTRI2 (0 up, 3 down); PMID 23485395
- IGFBP5: ExTRI2 (0 up, 2 down); PMID 11598109
- WDR48: ExTRI2; PMID 33461373
- MIR206 (microRNA 206): ExTRI2; PMID 30195792
- NPHS2 (NPHS2 stomatin family member, podocin): ExTRI2; PMID 18809387
- HLA-C: ExTRI2 (1 up, 1 down); PMID 16777978
- MTOR: ExTRI2 (3 up, 6 down); PMID 21440581, 19549188, 29278652, 24587347, 24988221, 23810968, 22322152, 32114433 and 1 more
- EGR2: ExTRI2; PMID 23505039
- PRKG1: ExTRI2; PMID 28052251
- CFTR: ExTRI2 (0 up, 2 down); PMID 25697727, 28615349
- RXRA: ExTRI2 (0 up, 4 down); PMID 21882190, 19767119, 10938283, 16551633
- SEMA3A: ExTRI2; PMID 25478809
- FBXO6: ExTRI2; PMID 25374377
- PTPN6: ExTRI2 (3 up, 2 down); PMID 21719561, 24225419, 18294464
- RARA: ExTRI2 (1 up, 7 down); PMID 21882190, 24132550, 31557800, 22308028, 15657432, 21272161
